Ortholog: glutamate:Na+ symporter, ESS family
KEGG ortholog K03312
Symbol: gltS

## Functional classification
  KEGG Orthology (KO) > Brite Hierarchies > Protein families: signaling and cellular processes > Transporters
  Transporters > Other transporters > Electrochemical potential-driven transporters

## Genes in model organisms
  Escherichia coli K-12 MG1655: gltS
  Pseudomonas aeruginosa PAO1: gltS
  Synechocystis sp. PCC 6803: slr0625, gltS

## Cross-references
  COG: COG0786
  TC: 2.A.27

## References
  Raunser S et al. Structure and function of prokaryotic glutamate transporters from Escherichia coli and Pyrococcus horikoshii. Biochemistry 45:12796-805 (2006) doi:10.1021/bi061008+
  Dobrowolski A and Lolkema JS. Evolution of antiparallel two-domain membrane proteins. Swapping domains in the glutamate transporter GltS. Biochemistry 49:5972-4 (2010) doi:10.1021/bi100918j
